MNXR187568: reaction in the MetaNetX namespace

Reaction: a 2,6-O-bis(alpha-D-mannopyranosyl)-1-phosphatidyl-1D-myo-inositol (MNXM468815) + ACYL-COA (MNXM491059) = a 2-O-(alpha-D-mannosyl)-6-O-(6-O-acyl-alpha-D-mannosyl)-1-phosphatidyl-1D-myo-inositol (MNXM480742) + CoA (MNXM727276)
Not balanced or not checked.
Compounds:
- a 2,6-O-bis(alpha-D-mannopyranosyl)-1-phosphatidyl-1D-myo-inositol (MNXM468815; chebi:136624), C23H36O23P*2, charge -1, SMILES [*]C(=O)OC[C@H](COP(=O)([O-])O[C@@H]1[C@H](O[C@H]2O[C@H](CO)[C@@H](O)[C@H](O)[C@@H]2O)[C@H](O)[C@@H](O)[C@H](O)[C@H]1O[C@H]1O[C@H](CO)[C@@H](O)[C@H](O)[C@@H]1O)OC([*])=O
- ACYL-COA (MNXM491059; seedM:cpd22234), C22H31N7O17P3S*, charge -4, SMILES [*]C(=O)SCCNC(=O)CCNC(=O)[C@H](O)C(C)(C)COP(=O)([O-])OP(=O)([O-])OC[C@H]1O[C@@H](N2C=NC3=C(N)N=CN=C32)[C@H](O)[C@@H]1OP(=O)([O-])[O-]
- a 2-O-(alpha-D-mannosyl)-6-O-(6-O-acyl-alpha-D-mannosyl)-1-phosphatidyl-1D-myo-inositol (MNXM480742; chebi:136625), C24H35O24P*3, charge -1, SMILES [*]C(=O)OC[C@H](COP(=O)([O-])O[C@@H]1[C@H](O[C@H]2O[C@H](COC([*])=O)[C@@H](O)[C@H](O)[C@@H]2O)[C@H](O)[C@@H](O)[C@H](O)[C@H]1O[C@H]1O[C@H](CO)[C@@H](O)[C@H](O)[C@@H]1O)OC([*])=O
- CoA (MNXM727276; chebi:57287), C21H32N7O16P3S, charge -4, SMILES CC(C)(COP(=O)([O-])OP(=O)([O-])OC[C@H]1O[C@@H](N2C=NC3=C2N=CN=C3N)[C@H](O)[C@@H]1OP(=O)([O-])[O-])[C@@H](O)C(=O)NCCC(=O)NCCS

The same reaction in each source database:
- ModelSEED rxn47658: ACYL-COA + CPD-19886 = CoA + Phosphatidyl-myo-inositol-Man-6-acyl-Man
